stearate biosynthesis

Organism: Saccharomyces cerevisiae S288C
Source: YeastCyc 27.5

Identifier: PWY3O-355
Synonyms: stearic acid biosynthesis; octadecanoate biosynthesis; saturated fatty acid biosynthesis
Pathway class: Stearate Biosynthesis
Linked pathways: a palmitoyl-[acp domain within a fatty acid synthase] -> palmitate biosynthesis (cytoplasm); stearate -> very long chain fatty acid biosynthesis -> oleate biosynthesis; a palmitoyl-[acp] -> palmitate biosynthesis (cytoplasm)
Evidence: experimental
References: PMID 65153

Summary:
Fatty acids are essential to all organisms except for archaea; they are major constituents of cellular membranes, and are used for energy storage and for posttranslational protein modifications. Most organisms are capable of synthesizing long chain (C12:0-C16:0) saturated fatty acids de novo. Although the initiation and termination reactions may vary, the cyclic series of chain-lengthening reactions are essentially the same across all organisms. The fatty acid chain, which starts as a 2-carbon chain from acetyl-CoA, is extended two carbons at a time by the addition of an acetyl group from malonyl-CoA. When the final length of the fatty acid is achieved, fatty acid synthesis is terminated. Each cycle of chain elongation involves 5 reactions with the following enzymatic activities: malonyl transferase (EC: 2.3.1.39), ketoacyl synthase (EC: 2.3.1.41), ketoacyl reductase (EC: 1.1.1.100), 3-hydroxyacyl dehydratase (EC: 4.2.1.58, 4.2.1.59, and 4.2.1.61), and enoyl-acyl reductase (EC: 1.3.1.10). In yeast, fatty acid biosynthesis is terminated with the release of fatty acyl-CoAs from fatty acid synthase (FAS), the enzyme complex that carries out de novo fatty acid biosynthesis. Palmitoyl- (C16) and stearoyl-CoA (C18) are the main products in yeast, while myristoyl-CoA (C14) is only produced in small amounts. To synthesize palmitoyl-CoA (C16) one acetyl-CoA and 7 malonyl-CoA molecules are required. The elongation substrate, malonyl-CoA is synthesized from the carboxylation of acetyl-CoA (EC 6.4.1.2) by the biotin-containing enzyme, acetyl-CoA carboxylase (Acc1p) [PMID 1350093]). Acetyl-CoA carboxylase is activated by the biotin:apoprotein ligase (Bpl1p) [PMID 7649444]). 

There are two types of FAS systems based on the organization of the catalytic sites. Fungi, animals, and some bacteria have type I FASs, which are large multi-functional proteins that contain all of the requisite catalytic active sites for fatty acid biosynthesis within domains on a single polypeptide (alpha) or on two polypeptides (alpha and beta). Fungal FASs are alpha6beta6 heterododecamers, animal FASs are alpha2 homodimers, and some type I bacterial FASs are alpha6 [PMID 17448991]. Bacteria, plants and mitochondria, on the other hand, have type II FAS systems, which are comprised of independent proteins, whereby each protein catalyzes a single step in the cyclic series of reactions [PMID 15952903].

The yeast FAS complex catalyzes a total of 8 reactions. The alpha subunit(Fas2p) catalyzes 3 reactions, ketoacyl synthase (EC: 2.3.1.41),ketoacyl reductase (EC: 1.1.1.100) and self pantetheinylation and the yeast beta subunit (Fas1p) catalyzes 5 reactions, acetyltransferase (EC 2.3.1.38), malonyl transferase (EC: 2.3.1.39),3-hydroxyacyl dehydratase (EC: 4.2.1.58, 4.2.1.59, and 4.2.1.61),enoyl-acyl reductase (EC: 1.3.1.10), and palmitoyl transferase (EC:2.3.1.-) [PMID 365179, 1100391, 10785388, 3528750, 374077].

FASs are regulated at the transcriptional and translational level as well as posttranslationally. In yeast, FAS is a housekeeping enzyme that is expressed constitutively at a low level, but its expression is also activated by the general yeast transcription factors Rap1, Abf1 and Reb1 [PMID 7925441] and theinositol/choline-responsive transcription factor heterodimer, Ino2p-Ino4p [PMID 1461729, 7862526]. The coordinate expression of the two subunits also appears to be regulated by Fas1p controlling the expression of FAS2 [PMID 11713312]. The FAS subunits are further regulated by proteolytic degradation of excess subunits. While the intact FAS multimeric complex (alpha6beta6 ) is stable, its individual subunits are rapidly degraded [PMID 1735446, 8262967].

Reactions in order:
1. a palmitoyl-[acp domain within a fatty acid synthase] + malonyl-CoA + H+ => a 3-oxooctadecanoyl-[acp domain within a fatty acid synthase] + CO2 + coenzyme A (EC 2.3.1.86; RXN3O-1803)
   no enzyme is linked to this step in the database
2. a 3-oxooctadecanoyl-[acp domain within a fatty acid synthase] + NADPH + H+ => a (3R)-3-hydroxyoctadecanoyl-[acp domain within a fatty acid synthase] + NADP+ (EC 2.3.1.86; RXN-20769)
   no enzyme is linked to this step in the database
3. a (3R)-3-hydroxyoctadecanoyl-[acp domain within a fatty acid synthase] => a (2E)-octadec-2-enoyl-[acp domain within a fatty acid synthase] + H2O (EC 2.3.1.86; RXN-20770)
   no enzyme is linked to this step in the database
4. a (2E)-octadec-2-enoyl-[acp domain within a fatty acid synthase] + NADPH + H+ => a stearoyl-[acp domain within a fatty acid synthase] + NADP+ (EC 2.3.1.86; RXN3O-5293)
   no enzyme is linked to this step in the database
5. a stearoyl-[acp domain within a fatty acid synthase] + coenzyme A => stearoyl-CoA + an [acyl carrier protein] domain within a fatty acid synthase (EC 2.3.1.86; RXN3O-5304)
   no enzyme is linked to this step in the database
6. stearoyl-CoA + H2O => H+ + stearate + coenzyme A (EC 3.1.2.2; RXN-9624)
   no enzyme is linked to this step in the database

Genes (2): FAS2, FAS1
